# Metipranolol hydrochloride
KEGG drug D02081
Also called: Optipranolol (TN)

Properties
* Formula: C17H27NO4. HCl
* Exact mass: 345.1707
* Mol weight: 345.86

Efficacy
* Antiglaucoma, beta-Adrenergic receptor antagonist

Targets
* ADRB

Pathways of the targets
* Calcium signaling pathway (hsa04020)
* Neuroactive ligand-receptor interaction (hsa04080)

Class
* Cardiovascular agent
* DG01466  Adrenergic receptor antagonist
* DG01464  beta-Adrenergic receptor antagonist (Beta blocker)
* Ophthalmic agent
* DG03201  Intraocular pressure lowering agent

Classification
* Anatomical Therapeutic Chemical (ATC) classification > S SENSORY ORGANS > S01 OPHTHALMOLOGICALS > S01E ANTIGLAUCOMA PREPARATIONS AND MIOTICS > S01ED Beta blocking agents > S01ED04 Metipranolol
* Drug groups > Cardiovascular agent > DG01466  Adrenergic receptor antagonist > DG01464  beta-Adrenergic receptor antagonist (Beta blocker) > DG01137  Metipranolol
* Drug groups > Ophthalmic agent > DG03201  Intraocular pressure lowering agent > DG01137  Metipranolol
* Target-based classification of drugs > G Protein-coupled receptors > Rhodopsin family > Adrenaline > ADRB

Comment
* Propranolol derivative
* Same as: C13591
* ATC code: S01ED04
* Chemical structure group: DG01137

Cross-references
* CAS: 36592-77-5
* PubChem: 7849143
* ChEBI: 34845
* LigandBox: D02081
